Pathway: L-methionine biosynthesis via salvage pathway
Organism: Staphylococcus epidermidis (strain ATCC 35984 / DSM 28319 / BCRC 17069 / CCUG 31568 / BM 3577 / RP62A)

Class: Amino-acid biosynthesis

Sub-pathway: S-methyl-5-thio-alpha-D-ribose 1-phosphate from S-methyl-5'-thioadenosine (hydrolase route)
Step 1 of 2: 5'-methylthioadenosine/S-adenosylhomocysteine nucleosidase, gene mtnN (SERP1166), UniProt Q5HNU8, EC 3.2.2.9
  S-adenosyl-L-homocysteine + H2O = S-(5-deoxy-D-ribos-5-yl)-L-homocysteine + adenine [RHEA:17805]
  S-methyl-5'-thioadenosine + H2O = 5-(methylsulfanyl)-D-ribose + adenine [RHEA:13617]
  5'-deoxyadenosine + H2O => 5-deoxy-D-ribose + adenine [RHEA:29859]
  Evidence for the pathway: by sequence model
